MNXR161690: Phospholipid: diacylglycerol acyltransferase (14:0/20:5(5Z,8Z,11Z,14Z,17Z)/18:2(9Z,12Z))

Reaction: 1,2-Diacyl-sn-glycerol(14:0/20:5(5Z,8Z,11Z,14Z,17Z)) + Phosphatidylethanolamine(22:6(4Z,7Z,10Z,13Z,16Z,19Z)/18:2(9Z,12Z)) = 1-22:6(4Z,7Z,10Z,13Z,16Z,19Z)-2-lysophosphatidylethanolamine + Triacylglycerol (14:0/20:5(5Z,8Z,11Z,14Z,17Z)/18:2(9Z,12Z))
Not balanced or not checked.

The same reaction in each source database:
- BiGG PLDAGAT_MYRS_EPA_LNA_PE_16_c (Phospholipid: diacylglycerol acyltransferase (14:0/20:5(5Z,8Z,11Z,14Z,17Z)/18:2(9Z,12Z))): 1-22:6(4Z,7Z,10Z,13Z,16Z,19Z)-2-lysophosphatidylethanolamine + Triacylglycerol (14:0/20:5(5Z,8Z,11Z,14Z,17Z)/18:2(9Z,12Z)) = 1,2-Diacyl-sn-glycerol(14:0/20:5(5Z,8Z,11Z,14Z,17Z)) + Phosphatidylethanolamine(22:6(4Z,7Z,10Z,13Z,16Z,19Z)/18:2(9Z,12Z))
